EC 3.5.2.9, 5-oxoprolinase (ATP-hydrolysing) (SABIO-RK enzyme)
Other names: 5-oxo-L-proline amidohydrolase (ATP-hydrolysing); pyroglutamase (ATP-hydrolysing); oxoprolinase; pyroglutamase; 5-oxoprolinase; pyroglutamate hydrolase; pyroglutamic hydrolase; L-pyroglutamate hydrolase; 5-oxo-L-prolinase; pyroglutamase
Class: Hydrolases > Acting on carbon-nitrogen bonds, other than peptide bonds > In cyclic amides

Reactions measured:
- ATP + 2 H2O + 5-Oxoproline <-> ADP + Phosphate + L-Glutamate
- ATP + 2 H2O + 5-Oxo-L-proline <-> ADP + Phosphate + L-Glutamate